A compound

Properties
  Formula: C18H21N3O3S
  Exact mass: 359.1304
  Mol weight: 359.44

Name of this compound: Rabeprazole
KEGG compound C07864

Comment
  Same as: D08463

Cross-references
  CAS: 117976-89-3
  PubChem: 10066
  ChEBI: 8768
  NIKKAJI: J395.966J
